PUM2: innate immunity interactions
Curated in InnateDB. Organism: Homo sapiens.

- BMI1 physically associates with PUM2 (physical association). coimmunoprecipitation, epithelial cell, prostate gland, PMID 24457600